Istamycin B0
KEGG compound C17990

Properties:
  Formula: C15H32N4O4
  Exact mass: 332.2424
  Mol weight: 332.439

Cross-references:
  PubChem: 96024210
  ChEBI: 81441
  NIKKAJI: J122.677K
